MNXR130829: papain

Reaction: 2-Aminobenzoyl-QQIIFQ + QPQQ-3-nitrotyrosine-D = 2-Aminobenzoyl-QQIIFQQPQQ-3-nitrotyrosine-D + H2O
Not balanced or not checked.
Compounds:
- 2-Aminobenzoyl-QQIIFQ (MNXM165831; sabiorkM:27036)
- QPQQ-3-nitrotyrosine-D (MNXM168953; sabiorkM:27035)
- 2-Aminobenzoyl-QQIIFQQPQQ-3-nitrotyrosine-D (MNXM165832; sabiorkM:27037)
- H2O (WATER; mnx:WATER), H2O, charge 0, SMILES [H]O[H]
EC numbers: 3.4.22; 3.4.22.2 (papain)

The same reaction in each source database:
- SABIO-RK 11828: H2O + 2-Aminobenzoyl-QQIIFQQPQQ-3-nitrotyrosine-D = QPQQ-3-nitrotyrosine-D + 2-Aminobenzoyl-QQIIFQ
